# Lactose operon repressor (lacI, b0345, UniProt P03023)

Organism: Escherichia coli K-12 MG1655
General function: transcription, DNA-templated
Specific function: Repressor of the lactose operon. Binds allolactose as an inducer.

## Gene Ontology
Function: cytosol; DNA binding; sequence-specific DNA binding transcription factor activity; transcription, DNA-templated